Estradiol
Andrias japonicus, Comparative Toxicogenomics Database, MeSH D004958

Estradiol binds to protein:
- ESR1 (PMID 19022364)

Interactions in context:
- Dihydrotestosterone inhibits the reaction [Estradiol binds to ESR1 protein] (PMID 19022364)
- Ethinyl Estradiol inhibits the reaction [Estradiol binds to ESR1 protein] (PMID 19022364)
